Caption: DA concentration determines relative amount of inhibitory activity in PFC. Top left panel depicts a cortical microcircuit under conditions of low DA (state 2), during which prolonged moderate DA release, such as during a working memory task, produces a situation in which extrasynaptic D1 receptors receive preferential activation. Bottom left panel magnifies the boxed region from the top panel to show the hypothesized signaling pathway downstream of the D1 receptor. D1 activation increases both cAMP and PKA levels, resulting in phosphorylation of K+ channels to decrease conductance and cause increased excitability of interneurons and increased GABA release onto the postsynaptic pyramidal cell. Top right panel depicts a cortical microcircuit under conditions of high DA (state 1), during which transient increases in DA preferentially activate D2 receptors. Bottom right panel magnifies the region contained in the box from the top panel to show the signaling cascade activated by high DA. Stimulation of D2 receptors transactivates the PDGFR via Gi/o to increase [Ca2+]i and decrease DARPP-32 activity. Downregulation of DARPP-32 results in an increase in PP-1/2A activity and a subsequent change in the phosphorylation state of the GABA receptor (likely at S408 and 409 of the β3 subunit) to decrease GABA currents postsynaptically. This would allow for decreased responsiveness of pyramidal cells to inhibitory influences and increase the likelihood of interference.
Paper: Mechanisms Underlying Differential D1 versus D2 Dopamine Receptor Regulation of Inhibition in Prefrontal Cortex. Heather Trantham-Davidson, et al. J Neurosci. 2004 Nov 24;24(47):10652-10659. PMC5509068, F4
Pathway figure: Mechanisms Underlying Differential D1 versus D2 Dopamine Receptor Regulation of Inhibition in Prefrontal Cortex
